Relations of Homo sapiens ZNF468 in Comparative Toxicogenomics Database, through Pathway Commons
Pathway Commons computed the links between genes from records about chemicals. Many just mean that two genes share a chemical or a treatment in the cited papers.

ZNF468 has its state changed by AQP7 [PMID 11972053, 32406909]; AQP9 [PMID 11972053, 19341753, 32406909]; AS3MT [PMID 28537708, 32406909]; CTSL [PMID 23968587, 32406909]; GSTO1 [PMID 16930657, 32406909]; PNP [PMID 12928150, 19248796, 32406909]; SLCO1B1 [PMID 16479312, 32406909].
ZNF468 is affected by Delta(9)-tetrahydrocannabinol [PMID 29691375]; FR900359 [PMID 37730182]; Nicotine [PMID 16949557]; aristolochic acid A [PMID 33212167]; arsenite(3-) [PMID 32406909]; benzo[a]pyrene [PMID 20106945, 21632981, 27901495]; benzo[a]pyrene diol epoxide I [PMID 20382639]; bisphenol A [PMID 31601247]; butanal [PMID 26079696]; gallic acid [PMID 34408198]; geraniol [PMID 27683099]; leflunomide [PMID 28988120]; ozone [PMID 35430440]; quercetin [PMID 21632981]; sunitinib [PMID 31533062].
ZNF468 is in a complex with G3BP1.